protein-serine/threonine kinase
KEGG ortholog K08286
EC: 2.7.11.-

Functional classification:
* KEGG Orthology (KO) > Not Included in Pathway or Brite > Unclassified: metabolism > Enzymes with EC numbers

Genes in model organisms:
* Saccharomyces cerevisiae (budding yeast): PSK1, AKL1, KIN82, FMP48, KSP1, KIC1, PRR1, TDA1, CBK1, FPK1, PSK2, YGK3, KIN4
* Arabidopsis thaliana (thale cress): PID2, ATPK7, AT3G44610, D6PKL1, HAE, AT5G40030, D6PKL2, D6PK
* Schizosaccharomyces pombe (fission yeast): nnk1, nak1, ppk27, ppk22, ppk29, shk2, sck2, ppk14, orb6
* Oryza sativa japonica (Japanese rice): 4330580, 4340792, 4345907, 4346539, 4347373

References:
* Huang TY et al. Nak1, an essential germinal center (GC) kinase regulates cell morphology and growth in Schizosaccharomyces pombe. J Biol Chem 278:991-7 (2003) doi:10.1074/jbc.M208993200
* Tanaka H et al. Cloning and characterization of human haspin gene encoding haploid germ cell-specific nuclear protein kinase. Mol Hum Reprod 7:211-8 (2001) doi:10.1093/molehr/7.3.211
* Lizcano JM et al. LKB1 is a master kinase that activates 13 kinases of the AMPK subfamily, including MARK/PAR-1. EMBO J 23:833-43 (2004) doi:10.1038/sj.emboj.7600110
* Wilkinson S et al. Cdc42-MRCK and Rho-ROCK signalling cooperate in myosin phosphorylation and cell invasion. Nat Cell Biol 7:255-61 (2005) doi:10.1038/ncb1230
* Tan I et al. A tripartite complex containing MRCK modulates lamellar actomyosin retrograde flow. Cell 135:123-36 (2008) doi:10.1016/j.cell.2008.09.018
* Jinn TL et al. HAESA, an Arabidopsis leucine-rich repeat receptor kinase, controls floral organ abscission. Genes Dev 14:108-17 (2000) doi:10.1101/gad.14.1.108
